Type: phenotype
Organism: Homo sapiens

Curated causal relations that act on it:
1. CCAN complex (complex: CENPX, CENPC, ITGB3BP, CENPW, CENPP, CENPU, CENPQ, CENPL, CENPS, CENPI, CENPT, CENPN, CENPK, CENPO, CENPH, CENPM) up-regulates [this phenotype] (indirect).
  Evidence (PMID 18007590; Homo sapiens, HeLa cell): Based on our results, we propose that the cooperative action of CENP-A NAC/CAD subunits and the KMN network drives efficient chromosome segregation and bipolar spindle assembly during mitosis.
2. CHAMP1 (Chromosome alignment-maintaining phosphoprotein 1) up-regulates [this phenotype] (indirect).
  Evidence (PMID 21063390; Homo sapiens, HeLa cell): Proper attachment of microtubules to kinetochores is essential for accurate chromosome segregation. These data suggest that CAMP is required for maintaining kinetochore-microtubule attachment during biorientation.
3. CPC (complex: BIRC5, CDCA8, AURKB, INCENP) up-regulates [this phenotype] (indirect).
  Evidence (PMID 37292983; Homo sapiens): Here, we focus on the chromosome passenger complex (CPC), that forms a chromatin body that regulates chromosome segregation in mitosis.
4. Cohesin complex (complex: RAD21, SMC1A, STAG1, SMC3, STAG) up-regulates [this phenotype] (indirect).
  Evidence (PMID 30544080; Homo sapiens): Cohesin, one of structural maintenance of chromosomes (SMC) complexes, forms a ring-shaped protein complex, and mediates sister chromatid cohesion for accurate chromosome segregation and precise genome inheritance.
5. HDLBP (Vigilin) up-regulates [this phenotype] (indirect).
  Evidence (PMID 33941620; Homo sapiens): Vigilin (Vgl1) is essential for heterochromatin formation, chromosome segregation, and mRNA stability and is associated with autism spectrum disorders and cancer: vigilin, for example, can suppress proto-oncogene c-fms expression in breast cancer.
6. KANSL1 (KAT8 regulatory NSL complex subunit 1) up-regulates [this phenotype] (indirect).
  Evidence (PMID 26243146; Homo sapiens, HeLa cell): Here we uncover a novel function of the NSL complex members in mitosis. As the cell enters mitosis, KANSL1 and KANSL3 undergo a marked relocalisation from the chromatin to the mitotic spindle. By stabilizing microtubule minus ends in a RanGTP-dependent manner, they are essential for spindle assembly and chromosome segregation.
7. KANSL3 (KAT8 regulatory NSL complex subunit 3) up-regulates [this phenotype] (indirect).
  Evidence (PMID 26243146; Homo sapiens, HeLa cell): Here we uncover a novel function of the NSL complex members in mitosis. As the cell enters mitosis, KANSL1 and KANSL3 undergo a marked relocalisation from the chromatin to the mitotic spindle. By stabilizing microtubule minus ends in a RanGTP-dependent manner, they are essential for spindle assembly and chromosome segregation.
8. KMN network (complex: Ndc80 complex, MIS12 complex, KNL1 complex) up-regulates [this phenotype] (indirect).
  Evidence (PMID 18007590; Homo sapiens, HeLa cell): Based on our results, we propose that the cooperative action of CENP-A NAC/CAD subunits and the KMN network drives efficient chromosome segregation and bipolar spindle assembly during mitosis.
9. SMC5/6 (complex: SMC5, NSMCE1, NSMCE2, NSMCE3, SMC6, NSMCE4A) up-regulates [this phenotype] (indirect).
  Evidence (PMID 27427983; Homo sapiens): The SMC5/6 complex, consisting of SMC5, SMC6, and non-SMC elements NSMCE1–6, has key roles in the maintenance of chromosome integrity during mitotic proliferation, meiosis, and DNA repair and is critical for genome stability. In particular, the SMC5/6 complex is involved in resolving intermediates during recombination (5, 6) and other complex DNA structures, such as stalled replication forks
10. TOP2A (DNA topoisomerase 2-alpha) up-regulates [this phenotype] (indirect).
  Evidence (PMID 20562910; Homo sapiens): Topoisomerase IIalpha (topoIIalpha) is an essential mammalian enzyme that topologically modifies DNA and is required for chromosome segregation during mitosis.

Regulated entity: Chromosome_segregation
Identifier: SIGNOR-PH44